Text mining of the figure suggests these Homo sapiens genes: TNF, ACSL4, NLRP3, CAT, GPX4

Caption: The increased expression of HO-1 can reduce ECM deposition to improves kidney fibrosis, diminish inflammation, oxidative stress, ferroptosis, pyroptosis and apoptosis to alleviate diabetic kidney injury
Paper: Effective protective mechanisms of HO-1 in diabetic complications: a narrative review. Jing-jing Zhang, et al. Cell Death Discov. 2024;10(NA). PMC11466965, F6
Pathway figure: Signaling pathway of HO-1 in the protection of diabetic nephropathy
